St6gal2 (MGI:MGI:2445190)
Organism: Mus musculus
Type: Gene Ontology causal activity model

Annotated activities:
- St6gal2 has beta-galactoside alpha-2,6-sialyltransferase activity [PMID 12603328]
- St6gal2 acts causally upstream of or within N-acetylneuraminate metabolic process [PMID 12603328]
- St6gal2 has sialyltransferase activity [PMID 12966079]